MNXR131671: mannan endo-1,4-beta-mannosidase

Reaction: Man-beta(1-4)Man + Man-beta(1-4)Man-beta(1-4)Man = Man-beta(1-4)Man-beta(1-4)Man-beta(1-4)Man-beta(1-4)Man + H2O
Not balanced or not checked.
EC numbers: 3.2.1.78 (mannan endo-1,4-beta-mannosidase)

The same reaction in each source database:
- SABIO-RK 13005: H2O + Man-beta(1-4)Man-beta(1-4)Man-beta(1-4)Man-beta(1-4)Man = Man-beta(1-4)Man + Man-beta(1-4)Man-beta(1-4)Man
